Pathway figure: Biosynthetic pathway for Beta-carotene in the Mucorales and neurosporaxanthin in Neurospora
Paper: Light regulation of metabolic pathways in fungi. Doris Tisch, et al. Appl Microbiol Biotechnol. 2010 Feb;85(5):1259-1277. PMC2807966, F4

Caption: Biosynthetic pathway for β-carotene in the Mucorales and neurosporaxanthin in Neurospora. Conversion of β-carotene to abscisic acid (empty arrows) has only been shown in Cercospora rosicola, but in no other fungus (Assante et al. )
